A compound

Properties:
- Formula: C4H4NO2R

Reactions:
- (3R)-3-{[Carboxy(hydroxy)methyl]amino}fatty acid + 2-Oxoglutarate + Oxygen <=> this compound + Succinate + 2 CO2 + 2 H2O (R13013, EC 1.14.11.78)
- (3R)-3-[(Carboxylmethyl)amino]fatty acid + 2 2-Oxoglutarate + 2 Oxygen <=> this compound + 2 Succinate + 3 CO2 + 2 H2O (R13014, EC 1.14.11.78)

The compound described above: (3R)-3-Isocyanyl-fatty acid
KEGG compound C22518

Comment:
- Generic compound in reaction hierarchy

Cross-references:
- PubChem: 497619877
